# Mutation-activated GCM2 to transcription
KEGG network element N00294, Homo sapiens
Type: Variant

Definition:
GCM2* => PTH

Steps:
(1) GCM2* induces expression of PTH.

Variants:
9247v2 (GCM2*)  GCM2 activating mutation

Genes:
GCM2; glial cells missing homolog 2 (GeneID 9247)
PTH; parathyroid hormone (GeneID 5741)

Network maps:
CaSR-PTH signaling (nt06318)

Diseases:
Primary hyperparathyroidism (H00246)

References:
Guan B et al. GCM2-Activating Mutations in Familial Isolated Hyperparathyroidism. Am J Hum Genet 99:1034-1044 (2016) doi:10.1016/j.ajhg.2016.08.018
El Lakis M et al. Familial isolated primary hyperparathyroidism associated with germline GCM2 mutations is more aggressive and has a lesser rate of biochemical cure. Surgery 163:31-34 (2018) doi:10.1016/j.surg.2017.04.027
